Organism: Pseudomonas aeruginosa PAO1
Location: Cytoplasmic
Specific function: catalytic activity

## Gene Ontology
Function: catalytic activity

Protein: conserved hypothetical protein (PA3592); also called baiF